EGFR signaling pathways
Recent advances of novel targeted therapy in non-small cell lung cancer. Jed A Katzel, et al. J Hematol Oncol. 2009;2:2-2. PMC2637898, Figure 2

EGFR signaling pathways. Two important cell-survival pathways that operate downstream of activated ErbB transmembrane receptor tyrosine kinases (represented by pairs of yellow, and yellow and blue receptors to represent homo- and hetero-dimers, respectively), along with some of the key constituent signaling molecules are shown. The Ras-Raf-MEK-ERK pathway is shown on the left, and the phosphatidylinositol 3-kinase (PI3K)-AKT pathway is shown on the right. Key points along the pathway where targeted inhibition seems to exert a blockade are indicated by red circles, showing the relevant proteins they target. ERK, extracellular signal-regulated kinase; GRB2, growth factor receptor-bound protein 2; mTOR, mammalian target of rapamycin; SOS, son of sevenless. Used with permission from: Nature Reviews 2007 Sharma et al. Pg 177.

Automatic matches of the figure's words to Homo sapiens gene names (unchecked): GRB2, PTEN, TSC2, MTOR
